Organism: Mus musculus
Source: PhosphoSitePlus regulatory sites

Modified sites with a known effect (1):
- S25 phosphorylation: RQRARLVsKDGRCNI | domain IRK | function: activity, induced; intracellular localization | PMID 12684516

Protein: Kcnj1 (potassium inwardly-rectifying channel, subfamily J, member 1)
Protein type: Channel, potassium; Membrane protein, integral; Membrane protein, multi-pass
UniProt: O88335
